PDCL: innate immunity interactions
Curated in InnateDB. Organism: Homo sapiens.

- IKBKG interacts with PDCL (physical association). protein array, PMID 20098747
- PDCL interacts with ELAVL1 (physical association; PDCL rna). anti bait coimmunoprecipitation, epithelial cell, cervical cancer cell line, PMID 19322201